MNXR165566: nitrate reductase (cytochrome)

Reaction: nitrite + 2 Fe(III)-[cytochrome] + H2O = 2 Fe(II)-[cytochrome] + nitrate
Not balanced or not checked.
EC numbers: 1.9.6.1 (nitrate reductase (cytochrome))

The same reaction in each source database:
- Rhea 12909: 2 Fe(II)-[cytochrome] + nitrate + 2 H(+) = 2 Fe(III)-[cytochrome] + nitrite + H2O
